Reaction: H2O + beta-1,3-Galactobiose <-> 2 beta-D-Galactose (SABIO-RK)

Raphanus sativus: beta-galactosidase (EC 3.2.1.23).
  - beta-1,3-Galactobiose + H2O => beta-D-Galactose; rate law Michaelis-Menten; pH 4, 37 °C; Km(beta-1,3-Galactobiose) 0.00779 M, Vmax 0.000171 mol s^-1 g^-1, concentration(beta-1,3-Galactobiose) 0 to 0.005 M
Trichoderma reesei: beta-galactosidase (EC 3.2.1.23), bga1 (Q70SY0). Source: Characterization of the bga1-encoded glycoside hydrolase family 35 beta-galactosidase of Hypocrea jecorina with galacto-beta-D-galactanase activity (PMID 17381511).
  - H2O + beta-1,3-Galactobiose => beta-D-Galactose; rate law Michaelis-Menten; recombinant; pH 5, 30 °C; kcat 5.68 ± 0.69 s^-1, Km(beta-1,3-Galactobiose) 0.00906 ± 0.00248 M, concentration(unknown compound) 0.001 mg/ml, Vmax 4.746e-05 ± 6.26e-06 mol s^-1 g^-1, kcat/Km(beta-1,3-Galactobiose) 1.83 ± 0.51 l g^-1 s^-1